Pathway: peptidoglycan biosynthesis
Organism: Delftia acidovorans (strain DSM 14801 / SPH-1)

Class: Cell wall biogenesis

Member: D-alanine--D-alanine ligase, gene ddl (Daci_1472), UniProt A9BUK8, EC 6.3.2.4
  2 D-alanine + ATP = D-alanyl-D-alanine + ADP + phosphate + H(+) [RHEA:11224]
  Cofactors: Mg(2+), Mn(2+)
  Location: Cytoplasm
  Evidence for the pathway: by sequence model
Member: Phospho-N-acetylmuramoyl-pentapeptide-transferase, gene mraY (Daci_1467), UniProt A9BUK3, EC 2.7.8.13
  UDP-N-acetyl-alpha-D-muramoyl-L-alanyl-gamma-D-glutamyl-meso-2,6-diaminopimeloyl-D-alanyl-D-alanine + di-trans,octa-cis-undecaprenyl phosphate = di-trans,octa-cis-undecaprenyl diphospho-N-acetyl-alpha-D-muramoyl-L-alanyl-D-glutamyl-meso-2,6-diaminopimeloyl-D-alanyl-D-alanine + UMP [RHEA:28386]
  Cofactors: Mg(2+)
  Location: Cell inner membrane; Multi-pass membrane protein
  Function: Catalyzes the initial step of the lipid cycle reactions in the biosynthesis of the cell wall peptidoglycan: transfers peptidoglycan precursor phospho-MurNAc-pentapeptide from UDP-MurNAc-pentapeptide onto the lipid carrier undecaprenyl phosphate, yielding undecaprenyl-pyrophosphoryl-MurNAc-pentapeptide, known as lipid I.
  Evidence for the pathway: by sequence model
Member: UDP-N-acetylglucosamine 1-carboxyvinyltransferase, gene murA (Daci_5527), UniProt A9BX80, EC 2.5.1.7
  phosphoenolpyruvate + UDP-N-acetyl-alpha-D-glucosamine = UDP-N-acetyl-3-O-(1-carboxyvinyl)-alpha-D-glucosamine + phosphate [RHEA:18681]
  Location: Cytoplasm
  Function: Cell wall formation. Adds enolpyruvyl to UDP-N-acetylglucosamine.
  Evidence for the pathway: by sequence model
Member: UDP-N-acetylmuramate--L-alanine ligase, gene murC (Daci_1471), UniProt A9BUK7, EC 6.3.2.8
  UDP-N-acetyl-alpha-D-muramate + L-alanine + ATP = UDP-N-acetyl-alpha-D-muramoyl-L-alanine + ADP + phosphate + H(+) [RHEA:23372]
  Location: Cytoplasm
  Function: Cell wall formation.
  Evidence for the pathway: by sequence model
